Organism: Homo sapiens
Source: CollecTRI2
Regulator class: candidate transcription cofactor
Content: signed links from curated resources and from text mining of abstracts (ExTRI2); counts in brackets are statements of an increase or a decrease

Activated targets (47):
- ABCA1 (ATP binding cassette subfamily A member 1): ExTRI2 (3 up, 0 down); PMID 36498944
- ACTA2 (actin alpha 2, smooth muscle): ExTRI2; PMID 29518138
- AKT1 (AKT serine/threonine kinase 1): ExTRI2 (4 up, 0 down); PMID 36408724, 30251698, 19240026
- APP (amyloid beta precursor protein): ExTRI2 (2 up, 0 down); PMID 31641049
- AXL (AXL receptor tyrosine kinase): ExTRI2; PMID 35394045
- BGLAP (bone gamma-carboxyglutamate protein): ExTRI2; PMID 28684192
- CASP3 (caspase 3): ExTRI2 (4 up, 0 down); PMID 29145490, 35268676, 35834271
- CASP8 (caspase 8): ExTRI2; PMID 29145490
- CASP9 (caspase 9): ExTRI2 (2 up, 0 down); PMID 35268676, 29145490
- CCL2 (C-C motif chemokine ligand 2): ExTRI2; PMID 23043544
- CCN2 (cellular communication network factor 2): ExTRI2 (3 up, 0 down); PMID 28807595
- CDH5 (cadherin 5): ExTRI2 (2 up, 0 down); PMID 22314269
- CLDN5 (claudin 5): ExTRI2; PMID 22314269
- DPYD (dihydropyrimidine dehydrogenase): ExTRI2 (4 up, 0 down); PMID 32546724
- FN1 (fibronectin 1): ExTRI2 (3 up, 0 down); PMID 28807595
- HAVCR1 (hepatitis A virus cellular receptor 1): ExTRI2 (2 up, 0 down); PMID 35834271
- HDAC2 (histone deacetylase 2): ExTRI2; PMID 33802941
- HIF1A (hypoxia inducible factor 1 subunit alpha): ExTRI2; PMID 32017264
- IL13 (interleukin 13): ExTRI2; PMID 37533491
- IL17A (interleukin 17A): ExTRI2; PMID 37298127
- IL1B (interleukin 1 beta): ExTRI2; PMID 35834271
- IL33 (interleukin 33): ExTRI2; PMID 36226596
- IL6 (interleukin 6): ExTRI2 (3 up, 0 down); PMID 35834271, 29728804, 36226596
- ITGAV (integrin subunit alpha V): ExTRI2; PMID 30971929
- LCN2 (lipocalin 2): ExTRI2 (2 up, 0 down); PMID 35834271
- MAPK1 (mitogen-activated protein kinase 1): ExTRI2; PMID 35178477, 21896638
- MCL1 (MCL1 apoptosis regulator, BCL2 family member): ExTRI2 (2 up, 0 down); PMID 25122609, 28950390, 32124438
- MYC (MYC proto-oncogene, bHLH transcription factor): ExTRI2 (6 up, 0 down); PMID 26733171, 24686171, 35178477, 25122609, 27517489
- NLRP3 (NLR family pyrin domain containing 3): ExTRI2; PMID 35834271
- NOS2 (nitric oxide synthase 2): ExTRI2; PMID 21756852
- NRF1 (nuclear respiratory factor 1): ExTRI2; PMID 25637806
- NSUN3 (NOP2/Sun RNA methyltransferase 3): ExTRI2; PMID 30971929
- OCLN (occludin): ExTRI2; PMID 22314269
- PHB1 (prohibitin 1): ExTRI2; PMID 30229580
- PPARGC1A (PPARG coactivator 1 alpha): ExTRI2; PMID 25637806
- PTGS2 (prostaglandin-endoperoxide synthase 2): ExTRI2 (3 up, 0 down); PMID 24385109
- RRM2 (ribonucleotide reductase regulatory subunit M2): ExTRI2; PMID 27517489
- RUNX2 (RUNX family transcription factor 2): ExTRI2; PMID 28684192
- S1PR4 (sphingosine-1-phosphate receptor 4): ExTRI2; PMID 23913862
- SERPINE1 (serpin family E member 1): ExTRI2 (3 up, 0 down); PMID 28807595
- SMAD2 (SMAD family member 2): ExTRI2; PMID 32705254
- SMAD3 (SMAD family member 3): ExTRI2; PMID 32705254
- STAT3 (signal transducer and activator of transcription 3): ExTRI2 (4 up, 0 down); PMID 30448236, 30251698
- TFAM (transcription factor A, mitochondrial): ExTRI2; PMID 25637806
- TGFB1 (transforming growth factor beta 1): ExTRI2 (2 up, 0 down); PMID 32705254, 29518138
- VCAM1 (vascular cell adhesion molecule 1): ExTRI2; PMID 21896638, 30060257
- VEGFA (vascular endothelial growth factor A): ExTRI2 (2 up, 0 down); PMID 32017264, 29392309

Repressed targets (46):
- ADIPOQ (adiponectin, C1Q and collagen domain containing): ExTRI2; PMID 30593892
- ADPGK (ADP dependent glucokinase): ExTRI2; PMID 30971929
- BCL2L1 (BCL2 like 1): ExTRI2; PMID 18783337
- CAPZA1 (capping actin protein of muscle Z-line subunit alpha 1): ExTRI2 (1 up, 1 down); PMID 30971929
- CCND1 (cyclin D1): ExTRI2; PMID 32705254
- CDKN1A (cyclin dependent kinase inhibitor 1A): ExTRI2 (5 up, 4 down); PMID 17974990, 19729656, 21896638, 26934645, 25455157, 27517489, 19240026, 32705254
- CDKN2A (cyclin dependent kinase inhibitor 2A): ExTRI2; PMID 29748384
- CFLAR (CASP8 and FADD like apoptosis regulator): ExTRI2; PMID 28950390, 36929215
- CFTR (CF transmembrane conductance regulator): ExTRI2; PMID 36226596
- CXCL10 (C-X-C motif chemokine ligand 10): ExTRI2 (0 up, 2 down); PMID 27799486, 30869582
- CXCL9 (C-X-C motif chemokine ligand 9): ExTRI2; PMID 27799486
- CYP26A1 (cytochrome P450 family 26 subfamily A member 1): ExTRI2; PMID 34122632
- EGFR (epidermal growth factor receptor): ExTRI2; PMID 25455157
- EPAS1 (endothelial PAS domain protein 1): ExTRI2 (1 up, 3 down); PMID 35682566
- EPO (erythropoietin): ExTRI2 (1 up, 5 down); PMID 35682566
- G6PC1 (glucose-6-phosphatase catalytic subunit 1): ExTRI2 (0 up, 4 down); PMID 30448236
- GTF2B (general transcription factor IIB): ExTRI2; PMID 30971929
- IFIT1B (interferon induced protein with tetratricopeptide repeats 1B): ExTRI2; PMID 30869582
- IFNB1 (interferon beta 1): ExTRI2 (1 up, 2 down); PMID 36070294, 30869582
- IFNG (interferon gamma): ExTRI2 (2 up, 1 down); PMID 12874225, 37533491
- IL10 (interleukin 10): ExTRI2; PMID 19618460
- IRF7 (interferon regulatory factor 7): ExTRI2; PMID 30869582
- KLF2 (KLF transcription factor 2): ExTRI2 (1 up, 1 down); PMID 33758320
- MMP1 (matrix metallopeptidase 1): ExTRI2; PMID 34262394
- MMP3 (matrix metallopeptidase 3): ExTRI2; PMID 34262394
- MRC1 (mannose receptor C-type 1): ExTRI2; PMID 19618460
- NPHS1 (NPHS1 adhesion molecule, nephrin): ExTRI2 (0 up, 3 down); PMID 34015468
- PCK2 (phosphoenolpyruvate carboxykinase 2, mitochondrial): ExTRI2 (0 up, 4 down); PMID 30448236
- PCNA (proliferating cell nuclear antigen): ExTRI2; PMID 29673590
- PDK3 (pyruvate dehydrogenase kinase 3): ExTRI2; PMID 35881840
- RARB (retinoic acid receptor beta): ExTRI2; PMID 22261335
- RSAD2 (radical S-adenosyl methionine domain containing 2): ExTRI2; PMID 30869582
- S1PR1 (sphingosine-1-phosphate receptor 1): ExTRI2; PMID 22747486
- SMAD7 (SMAD family member 7): ExTRI2 (1 up, 3 down); PMID 32705254, 28807595
- SOST (sclerostin): ExTRI2; PMID 33640975
- SPHK1 (sphingosine kinase 1): ExTRI2 (0 up, 3 down); PMID 21896638, 29673590, 35792869, 22970244
- ST13 (ST13 Hsp70 interacting protein): ExTRI2; PMID 30971929
- TIMP3 (TIMP metallopeptidase inhibitor 3): ExTRI2; PMID 34262394
- TLR7 (toll like receptor 7): ExTRI2; PMID 30840833
- TLR9 (toll like receptor 9): ExTRI2; PMID 30840833
- TNF (tumor necrosis factor): ExTRI2 (2 up, 2 down); PMID 29728804, 19618460, 37533491, 21756852
- TP53 (tumor protein p53): ExTRI2 (0 up, 3 down); PMID 21896638, 26934645, 36541910, 25455157, 19240026
- UCP1 (uncoupling protein 1): ExTRI2; PMID 38028248
- UGCG (UDP-glucose ceramide glucosyltransferase): ExTRI2; PMID 29673590
- VDAC1 (voltage dependent anion channel 1): ExTRI2; PMID 30971929
- WT1 (WT1 transcription factor): ExTRI2 (0 up, 2 down); PMID 34015468

Targets with no sign in the literature, given a positive sign by the database's default rules (17):
- BST1 (bone marrow stromal cell antigen 1): ExTRI2; PMID 36267620
- CFL1 (cofilin 1): ExTRI2; PMID 33968977
- ETS1 (ETS proto-oncogene 1, transcription factor): ExTRI2; PMID 30971929
- FOS (Fos proto-oncogene, AP-1 transcription factor subunit): ExTRI2; PMID 19729656
- HDAC9 (histone deacetylase 9): ExTRI2; PMID 29377310
- IBTK (inhibitor of Bruton tyrosine kinase): ExTRI2; PMID 30971929
- INSR (insulin receptor): ExTRI2; PMID 36408724
- ISL1 (ISL LIM homeobox 1): ExTRI2; PMID 33968977
- KLF4 (KLF transcription factor 4): ExTRI2; PMID 37698017
- LIMK1 (LIM domain kinase 1): ExTRI2; PMID 33968977
- MAPK3 (mitogen-activated protein kinase 3): ExTRI2; PMID 21896638
- MKNK2 (MAPK interacting serine/threonine kinase 2): ExTRI2; PMID 30971929
- PAK1 (p21 (RAC1) activated kinase 1): ExTRI2; PMID 33968977
- PECAM1 (platelet and endothelial cell adhesion molecule 1): ExTRI2; PMID 26808312
- PTK2 (protein tyrosine kinase 2): ExTRI2; PMID 21896638
- PTPRU (protein tyrosine phosphatase receptor type U): ExTRI2; PMID 22002221
- S1PR3 (sphingosine-1-phosphate receptor 3): ExTRI2; PMID 18971925

Regulator: SPHK2 (sphingosine kinase 2)
